A compound

Properties
- Formula: C112H208N3O42P3
- Exact mass: 2360.3445
- Mol weight: 2361.76

Reactions
- Phosphatidylethanolamine + KDO2-lipid A <=> 1,2-Diacyl-sn-glycerol + this compound (R11204, EC 2.7.8.42)

Pathways
- Lipopolysaccharide biosynthesis (map00540)

Classification
- Lipids > SL  Saccharolipids > SL02 Acylaminosugar glycans

Name of this compound: PEtN-KDO2-lipid A
KEGG compound C21173
Also called: 7-O-Ethanolaminephospho-alpha-Kdo-(2->4)-alpha-Kdo-(2->6)-lipid A

Cross-references
- PubChem: 313369433
